Pathway figure: Schematic representations of NFKB activation
Paper: The Role of the Transcription Factor Nuclear Factor-kappa B in Thyroid Autoimmunity and Cancer. Cesidio Giuliani, et al. Front Endocrinol (Lausanne). 2018;9:471. PMC6110821, F1
Automatic matches of the figure's words to Homo sapiens gene names (unchecked): TNF, RELA, SYT1, GORASP1, WNK1, NFKBIA, CD40, ARHGEF7, ASCC1, H3P40

Caption: Schematic representations of NF-κB activation. Several stimuli (see Table ) activate the classical or canonical pathway, where the p50/p65 heterodimer is the most common signal.
